Reaction: Taxa-4(5),11(12)-diene + Taxadiene 5alpha-hydroxylase <-> Enzyme-ligand complex (SABIO-RK)

Taxus cuspidata: taxadiene 5alpha-hydroxylase (EC 1.14.14.176), T5aOH (Q6WG30). Source: Cytochrome p450 taxadiene 5alpha-hydroxylase, a mechanistically unusual monooxygenase catalyzing the first oxygenation step of taxol biosynthesis (PMID 15123267).
  - Taxa-4(5),11(12)-diene + Taxadiene 5alpha-hydroxylase => Enzyme-ligand complex